echistatin
organism not stated, Comparative Toxicogenomics Database, MeSH C057986

Echistatin results in decreased activity of protein:
- ITGAV (PMID 19751734)
